Reaction: Ceramide (MNXM1105911) + alpha-D-galactose (MNXM1364486) = a cerebroside (MNXM96917) + H2O (WATER)
Not balanced or not checked.

The same reaction in each source database:
- ModelSEED: H2O + Cerebroside = Ceramide + alpha-D-Galactose

Names: D-galactosyl-N-acylsphingosine galactohydrolase; R03617; galactosylceramidase
EC numbers: 3.2.1.46 (galactosylceramidase)
Source identifiers: ModelSEED rxn15414
MetaNetX MNXR173342
